Pathway figure: Sites of activity of genes encoded by SNPs observed to be associated in our study in the NO signaling pathway downstream of Cit
Paper: SNP associations in the L-citrulline metabolic pathway and vascular aging in the Japanese population. Dai Nogimura, et al. PLoS One. 2025;20(5). PMC12121766, F2
Text mining of the figure suggests these Homo sapiens genes: PRMT6, NOS1, KCNMB4, PDE9A, ADCY8

Caption: The sites of activity of genes containing SNPs observed to be associated in our study in the pathway where Cit contributes to vascular flexibility and expandability (NO signaling pathway) are indicated. Genes with observed associations (SNPs that were associated in parentheses) are indicated in green letters, and symptoms of vascular aging that were observed to be associated with that gene (SNP) are indicated near the gene name in red letters. Arg conversion to NO is the first step in the NO signaling pathway, and it is critical to increase the activity of NOS and inhibit the activity of protein Arg methyltransferase inhibitor (PRMT) in increasing NO production. In addition, downstream NO signaling must lead to sGC-cGMP-mediated regulation of intracellular Ca2 + concentrations via PKG or protein kinase A (PKA) to correctly contribute to vascular flexibility and expandability. PDE, ADCY, and KCNMB play an important role in these pathways. NOS: NO synthase, sGC-cGMP: soluble guanylate cyclase –cyclic guanosine monophosphate, PKG: cGMP-dependent protein kinase, PDE: Phosphodiesterase, ADCY: Adenylyl cyclases
